POT1 (SGD:S000001422)
Organism: Saccharomyces cerevisiae S288C
Type: Gene Ontology causal activity model

Annotated activities:
- POT1 has acetyl-CoA C-acyltransferase activity [direct assay: PMID 7754706]
- POT1 has mRNA binding [direct assay: PMID 21124907]
- POT1 acts in fatty acid beta-oxidation [mutant phenotype: PMID 12819196]
Other statements:
- POT1 (located in mitochondrial intermembrane space) [direct assay: PMID 22984289]
- POT1 (located in peroxisomal matrix) [direct assay: PMID 7754706]
- POT1 (located in peroxisome) [direct assay: PMID 19470242]